Kinetic measurements of one enzymatic reaction
Arabidopsis thaliana: Sulfotransferases (EC 2.8.2). Source: Biochemical and molecular characterization of a hydroxyjasmonate sulfotransferase from Arabidopsis thaliana (PMID 12637544).
  forward direction; recombinant; pH 7.5, 25 °C; concentration(3'-Phosphoadenylyl sulfate) 2e-07 to 5e-06 M, Km(3'-Phosphoadenylyl sulfate) 1e-06 M, Vmax 3.75e-05 katal g^-1, Km(12-Hydroxyjasmonate) 1e-05 M, concentration(unknown compound) 0.04 mg/ml, concentration(12-Hydroxyjasmonate) 2e-06 to 5e-05 M

Reaction: 3'-Phosphoadenylyl sulfate + 12-Hydroxyjasmonate <-> Adenosine 3',5'-bisphosphate + 12-Hydroxyjasmonate sulfate (SABIO-RK)
MetaNetX Reaction: MNXR151188
MetaCyc Reaction: RXN-10451